# compound 3v [PMID: 27390066]
Type: synthetic organic

Targets:
- Endoplasmic reticulum aminopeptidase 1 [ERAP1] (inhibitor, inhibition; pKi 3.6; human; PMID 27390066)
- Endoplasmic reticulum aminopeptidase 2 [ERAP2] (inhibitor, inhibition, selective; pKi 6.2; human; PMID 27390066)